Reaction catalysed:
- 1D-myo-inositol 3-phosphate + CTP + H(+) = CDP-1L-myo-inositol + diphosphate
Rhea reactions: 1D-myo-inositol 3-phosphate + CTP + H(+) = CDP-1L-myo-inositol + diphosphate (RHEA:30647)
Cofactors recorded on its proteins: Mg(2+) (4)

Swiss-Prot proteins (5 in 5 organisms):
- Aquifex aeolicus (strain VF5): spsI (O67379)
- Archaeoglobus fulgidus (strain ATCC 49558 / DSM 4304 / JCM 9628 / NBRC 100126 / VC-16): AF_0263 (O29976)
- Pyrococcus furiosus (strain ATCC 43587 / DSM 3638 / JCM 8422 / Vc1): PF1058 (Q8U1Z6)
- Rubrobacter xylanophilus (strain DSM 9941 / JCM 11954 / NBRC 16129 / PRD-1): Rxyl_1212 (Q1AWQ0)
- Thermococcus kodakarensis (strain ATCC BAA-918 / JCM 12380 / KOD1) (Pyrococcus kodakaraensis (strain KOD1)): TK2279 (Q5JDA9)

This is EC 2.7.7.74, 1L-myo-inositol 1-phosphate cytidylyltransferase.
Other names: IPCT; L-myo-inositol-1-phosphate cytidylyltransferase
Class: Transferases (EC 2.-.-.-) > Transferring phosphorus-containing groups (EC 2.7.-.-) > Nucleotidyltransferases (EC 2.7.7.-)
Comments:
- In many organisms this activity is catalyzed by a bifunctional enzyme.
- The cytidylyltransferase domain of the bifunctional EC 2.7.7.74/EC 2.7.8.34 is absolutely specific for CTP and 1L-myo-inositol 1-phosphate.
- The enzyme is involved in biosynthesis of bis(1L-myo-inositol) 1,3'-phosphate, a widespread organic solute in microorganisms adapted to hot environments.
